Organism: Streptomyces rugosporus

Member: Dialkyldecalin synthase, gene pyrE3, UniProt K7QRJ5, EC 5.5.1.-
  4-[(2E,7S,8E,10E,13R,14R,16E,18E)-14-ethyl-7,13-dihydroxy-2,16,18-trimethylicosa-2,8,10,16,18-pentaenoyl]-2-methylidene-5-oxo-2,5-dihydro-1H-pyrrol-3-olate => 4-[(1R,2R,4aS,5S,8aR)-2-[(2R,3R,5E,7E)-3-ethyl-2-hydroxy-5,7-dimethylnona-5,7-dien-1-yl]-5-hydroxy-1-methyl-1,2,4a,5,6,7,8,8a-octahydronaphthalene-1-carbonyl]-2-methylidene-5-oxo-2,5-dihydro-1H-pyrrol-3-olate [RHEA:64476] PMID:25730548
  Cofactors: FAD
  Function: Involved in the biosynthesis of the spirotetramate antibiotics pyrroindomycins. Catalyzes the intramolecular cyclization forming the dialkyldecalin moiety in pyrroindomycins, via an endo-selective [4+2] cycloaddition reaction.
  Evidence for the pathway: experimental (PMID:25730548)
Member: Tryptophan 5-halogenase PyrH, gene pyrH, UniProt A4D0H5, EC 1.14.19.58
  L-tryptophan + FADH2 + chloride + O2 => 5-chloro-L-tryptophan + FAD + 2 H2O [RHEA:55896] PMID:15850981, PMID:33465708
  Function: Involved in the biosynthesis of the antibiotic compound pyrroindomycin B (PubMed:15850981). Catalyzes the chlorination of tryptophan (Trp) at C5 position to yield 5-chloro-L-tryptophan (PubMed:15850981, PubMed:33465708). It is also able to use bromide ions to generate monobrominated Trp, but the brominating activity is only about 75% of the chlorinating activity (PubMed:15850981).
  Evidence for the pathway: experimental (PMID:15850981, PMID:23062149)
Member: Spiro-conjugate synthase, gene pyrI4, UniProt K7QVW7, EC 5.-.-.-
  4-[(1R,2R,4aS,5S,8aR)-2-[(2R,3R,5E,7E)-3-ethyl-2-hydroxy-5,7-dimethylnona-5,7-dien-1-yl]-5-hydroxy-1-methyl-1,2,4a,5,6,7,8,8a-octahydronaphthalene-1-carbonyl]-2-methylidene-5-oxo-2,5-dihydro-1H-pyrrol-3-olate => (1S,3R,6R,8R,9R,11R,14S,15S,19R,20R)-8-ethyl-9,15-dihydroxy-3,4,6,20-tetramethyl-21,23-dioxo-24-azapentacyclo[20.2.1.0(1,6).0(11,20).0(14,19)]pentacosa-4,12,22(25)-trien-25-olate [RHEA:64480] PMID:25730548
  Evidence for the pathway: experimental (PMID:25730548)

Pathway: Antibiotic biosynthesis in Streptomyces rugosporus.
